Organism: Homo sapiens
Modification: phosphorylation

Substrates and sites (the sources may list a subunit or partner of the modifying enzyme):
- DOCK6: Ser1194 [SIGNOR; PMID 23462102]

Enzyme: PPP2R1A
Protein name: Serine/threonine-protein phosphatase 2A 65 kDa regulatory subunit A alpha isoform